Ortholog: TetR/AcrR family transcriptional regulator, mexCD-oprJ operon repressor
KEGG ortholog K18294
Symbol: nfxB

Modules
Multidrug resistance, efflux pump MexCD-OprJ (M00639)

Functional classification
KEGG Orthology (KO) > Brite Hierarchies > Protein families: genetic information processing > Transcription factors
KEGG Orthology (KO) > Brite Hierarchies > Protein families: signaling and cellular processes > Antimicrobial resistance genes
Transcription factors > Prokaryotic type > Helix-turn-helix > TetR/AcrR family
Antimicrobial resistance genes > Gene sets > Multipdrug resistance modules > Multidrug resistance, efflux pump MexCD-OprJ

Genes in model organisms
Pseudomonas aeruginosa PAO1: nfxB

Cross-references
COG: COG1309

References
Stickland HG et al. Mutation of nfxB causes global changes in the physiology and metabolism of Pseudomonas aeruginosa. J Proteome Res 9:2957-67 (2010) doi:10.1021/pr9011415
Depardieu F et al. Modes and modulations of antibiotic resistance gene expression. Clin Microbiol Rev 20:79-114 (2007) doi:10.1128/CMR.00015-06
